Organism: Homo sapiens
Source: HumanCyc 17.1

Steps:
1. H2O + sphingosine-1-phosphate => phosphate + sphingosine
   enzyme: Sphingosine-1-phosphate phosphatase 1, encoded by SGPP1
   enzyme: Sphingosine-1-phosphate phosphatase 2, encoded by SGPP2
   follows step 3
2. a ceramide + H2O => a carboxylate + sphingosine (EC 3.5.1.23)
   enzyme: Putative neutral ceramidase C, encoded by P0C7U2; located in mitochondrion
   enzyme: Alkaline ceramidase 2, encoded by ACER2
   enzyme: Acid ceramidase subunit beta, encoded by ASAH1; located in lysosome
   enzyme: Neutral ceramidase soluble form, encoded by ASAH2
   enzyme: Alkaline ceramidase 1, encoded by ACER1
3. sphingosine + ATP => ADP + H+ + sphingosine-1-phosphate (EC 2.7.1.91)
   enzyme: Sphingosine kinase 2, encoded by SPHK2; located in cytosol
   enzyme: Sphingosine kinase 1, encoded by SPHK1
   follows step 1
4. sphingosine-1-phosphate => 2-trans-hexadecenal + phosphoryl-ethanolamine (EC 4.3.2)
   no enzyme is linked to this step in the database
   follows step 1
5. H+ + 2-trans-hexadecenal + NADPH => palmitaldehyde + NADP+ (EC 1.3.1.27)
   enzyme: Prostaglandin reductase 1, encoded by PTGR1
   enzyme: Prostaglandin reductase 1, encoded by PTGR1; located in cytoplasm

Genes (15): SGPP1, SGPP2, P0C7U2, ACER2, ASAH1, ASAH2, ACER1, SPHK2, SPHK1, PTGR1, ACSBG1, ACSBG2, ACSL1, ACSL3, SLC27A2

Pathway name: sphingosine and sphingosine-1-phosphate metabolism

Identifier: PWY3DJ-11470
Synonyms: ceramide degradation
Pathway class: Ceramide and Sphingolipid Recycling and Degradation
Evidence: computational, experimental
References: PMID 15258913

Summary:
In this pathway, ceramide, the breakdown product of sphingomyelin, is metabolized by ceramidase to generate sphingosine, which has been shown to be produced during the early stages of apoptosis; sphingosine itself is capable of inducing apoptosis when added exogenously to many cell types [PMID 12531549]. sphingosine phosphorylation produces sphingosine 1-phosphate (S1P), a sphingolipid that regulates cell migration, survival, differentiation, angiogenesis, and development. S1P has been shown to activate an extracellular signaling pathway mediated through a family of specific G protein-coupled receptors. However, evidence indicates that S1P also mediates effects through a receptor-independent mechanism by functioning as a second messenger within cells. Intracellular S1P levels are regulated primarily by three highly conserved enzymes: sphingosine kinase (SPHK), which catalyzes the phosphorylation of sphingosine-producing S1P, S1P phosphatase (S1PP), which reverses the former reaction, and S1P lyase (SPL), a PLP-dependent enzyme that catalyzes the essentially irreversible cleavage of S1P at the C2-3 carbon-carbon bond, yielding O-phosphoethanolamine and a long-chain aldehyde [PMID 15258913].
